Relations of Homo sapiens USP5 in Comparative Toxicogenomics Database, through Pathway Commons
This database curates links between chemicals and genes. Its gene-to-gene pairs are inferred by rule, often only because both genes are linked to the same chemical, so the cited papers may not show a direct effect.

USP5 has its expression controlled by FGF2 [PMID 37664457].
USP5 has its state changed by OGA.
USP5 is affected by (-)-epigallocatechin 3-gallate [PMID 18851785]; 17beta-hydroxy-17-methylestra-4,9,11-trien-3-one [PMID 17440980]; 2,2',4,4'-Tetrabromodiphenyl ether [PMID 31675489]; 2,4-dibromophenyl 2,4,6-tribromophenyl ether [PMID 31675489]; Arsenic [PMID 25304211]; Bisphenol B [PMID 34186270]; Cuprizon [PMID 34122009]; FR900359 [PMID 37730182]; Lactic Acid [PMID 30851411]; N(alpha)-methyl-L-tryptophan [PMID 31054353]; aflatoxin B1 [PMID 27153756]; all-trans-retinoic acid [PMID 33167477]; benzo[a]pyrene [PMID 27901495]; bisphenol A [PMID 37567409]; bisphenol F [PMID 34186270]; cadmium atom [PMID 35301059]; caffeine [PMID 35688186]; cannabidiol [PMID 34122009]; clozapine [PMID 34122009]; coumestrol [PMID 19167446]; enzyme inhibitor [PMID 23301498]; haloperidol [PMID 34122009]; ivermectin [PMID 32959892]; ozone [PMID 35430440]; paclitaxel [PMID 15000894].
USP5 is affected by sodium arsenite [PMID 28589171, 29361514, 34032870]; sunitinib [PMID 31533062]; temozolomide [PMID 31758290]; testosterone [PMID 33359661]; valproic acid [PMID 29154799].